OptFlux repository model iBif452: Enterochelin
Organism: an organism that the file does not name
1 reaction and 1 gene.

- ATP_C10H16N5O13P3 [cytosol] + H2O_H2O [cytosol] + Fe-enterobactin_C30H27FeN3O15 [extraorganism] -> ADP_C10H15N5O10P2 [cytosol] + H+ [cytosol] + Phosphate_H3O4P [cytosol] + Fe-enterobactin_C30H27FeN3O15 [cytosol]. Fe-enterobactin transport via ABC system (periplasm) (EC 3.6.3.34), encoded by BIFADO_01254.